Curated chemical-gene interactions, Comparative Toxicogenomics Database (part 4 of 37)
Organism: Homo sapiens

- SHTN1, SIAE, SIAH1, SIAH2, SIAH3, SIGMAR1, SIK1, SIMC1, SIN3B, SIPA1L3, SIRT1, SIRT4, SIRT7, SIVA1, SIX1, SIX4, SKAP2, SKI, SKIC8, SKIL, SKP2, SLA, SLAIN1, SLC10A3, SLC10A4, SLC11A2, SLC12A2-DT, SLC12A7, SLC12A8, SLC13A4, SLC13A5, SLC15A1, SLC15A3, SLC16A1, SLC16A10, SLC16A11, SLC16A14, SLC16A2, SLC16A3, SLC16A5, SLC16A6, SLC16A7, SLC17A5, SLC17A6, SLC17A7, SLC18A2, SLC18A3, SLC18B1, SLC19A2, SLC19A3, SLC1A1, SLC1A3, SLC1A4, SLC22A15, SLC22A17, SLC22A2, SLC22A3, SLC22A7, SLC23A1, SLC23A2, SLC24A3, SLC25A13, SLC25A14, SLC25A16, SLC25A17, SLC25A20, SLC25A21, SLC25A22, SLC25A26, SLC25A27, SLC25A30, SLC25A32, SLC25A36, SLC25A38, SLC25A39, SLC25A4, SLC25A44, SLC26A11, SLC26A2, SLC27A1, SLC27A3, SLC27A4, SLC27A5, SLC27A6, SLC29A2, SLC29A4, SLC2A10, SLC2A12, SLC2A13, SLC30A1, SLC30A3, SLC30A5, SLC30A8, SLC30A9, SLC31A2, SLC32A1, SLC33A2, SLC35A1, SLC35A2, SLC35B2, SLC35B4, SLC35D1, SLC35D2, SLC35E1, SLC35E2A, SLC35E3, SLC35E4, SLC35F1, SLC35F2, SLC35F5, SLC35F6, SLC35G2, SLC36A1, SLC36A4, SLC37A2, SLC38A1, SLC38A10, SLC38A2, SLC38A4, SLC38A6, SLC39A10, SLC39A11, SLC39A5, SLC39A6, SLC39A8, SLC39A9, SLC3A2, SLC41A1, SLC41A2, SLC43A3, SLC44A5, SLC45A1, SLC46A3, SLC47A1, SLC48A1, SLC49A4, SLC4A11, SLC4A7, SLC51A, SLC52A3, SLC5A12, SLC5A3, SLC5A6, SLC5A7, SLC60A2, SLC66A1, SLC66A3, SLC67A1, SLC6A1, SLC71A1 (PMID 25979313)
- SLC7A1, SLC7A10, SLC7A11, SLC7A6OS, SLC7A8, SLC8A2, SLC8A3, SLC8B1, SLC9A1, SLC9A3-OT1, SLC9A9, SLC9B2, SLC9D1, SLCO1A2, SLCO2B1, SLCO3A1, SLCO4A1, SLCO4C1, SLF1, SLF2, SLFN11, SLFN12, SLFN13, SLIT1, SLIT2, SLITRK1, SLITRK3, SLITRK4, SLITRK5, SLITRK6, SLU7, SMAD1, SMAD4, SMAD7, SMAP1, SMAP2, SMARCA1, SMARCA2, SMARCA4, SMARCAD1, SMARCC1, SMARCD2, SMARCE1, SMC2, SMCR8, SMDT1, SMG8, SMG9, SMIM12, SMIM14, SMIM15, SMIM19, SMIM20, SMIM24, SMIM26, SMIM3, SMIM43, SMIM8, SMNDC1, SMO, SMOC2, SMPDL3A, SMTNL2, SMUG1, SMURF2, SMYD2, SMYD3, SNAI2, SNAP23, SNAP25, SNAP91, SNAPIN, SNCA, SNCAIP, SNCB, SNCG, SND1, SNF8, SNHG1, SNHG12, SNHG15, SNHG16, SNHG17, SNHG19, SNHG29, SNHG3, SNHG32, SNHG33, SNHG6, SNHG7, SNHG8, SNN, SNORA25, SNORA61, SNORD104, SNRK, SNRNP35, SNRNP70, SNRPF, SNTB1, SNTB2, SNU13, SNX1, SNX10, SNX14, SNX15, SNX2, SNX21, SNX22, SNX3, SNX33, SNX5, SNX8, SNX9, SOAT1, SOAT2, SOCS2, SOCS6, SOD1, SOD2, SOHLH2, SON, SORCS1, SORCS2, SORCS3, SORL1, SORT1, SOS1, SOS2, SOSTDC1, SOWAHA, SOX17, SOX4, SOX5, SOX6, SOX7, SOX8, SOX9, SP140L, SP3, SP5, SP6, SP8, SPA17, SPACA9, SPAG4, SPAG5, SPAG6, SPAG7, SPARC (PMID 25979313)
- SPARCL1, SPART, SPAST, SPATA18, SPATA2, SPATA22, SPATA2L, SPATA6L, SPATS2L, SPCS3, SPDL1, SPHK2, SPICE1, SPIN1, SPIN3, SPIN4, SPINDOC, SPINK2, SPINK5, SPINT2, SPIRE1, SPMIP6, SPMIP8, SPNS1, SPOCD1, SPOCK1, SPOCK2, SPOCK3, SPON1, SPON2, SPOPL, SPOUT1, SPP1, SPPL3, SPRED1, SPRY1, SPRY2, SPRY4, SPRYD7, SPSB2, SPSB3, SPTAN1, SPTBN1, SPX, SQLE, SQSTM1, SRBD1, SRD5A3, SREBF1, SREK1, SREK1IP1, SRF, SRGAP1, SRGAP3, SRI, SRP68, SRP72, SRPK2, SRPRA, SRPX, SRR, SRRD, SRRM3, SRRM4, SRRT, SRSF12, SRSF2, SRSF4, SRSF5, SRSF7, SRSF8, SRXN1, SS18, SS18L1, SSBP4, SSH3, SSPN, SSR3, SST, SSTR2, SSX2IP, ST20, ST20-AS1, ST3GAL2, ST3GAL5, ST3GAL6, ST6GAL1, ST6GALNAC3, ST6GALNAC5, ST7, ST7-AS1, ST8SIA1, ST8SIA3, ST8SIA4, ST8SIA5, ST8SIA6-AS1, STAC, STAC3, STAG1, STAG2, STAG3L4, STAMBPL1, STAP2, STARD13, STARD8, STAT3, STAT4, STAT5A, STAT5B, STAT6, STAU1, STEAP1, STEAP1B, STIM2, STIMATE, STK10, STK17A, STK32C, STK33, STK35, STK36, STK38, STK38L, STK39, STK4, STMN2, STMN4, STN1, STOM, STOML1, STOML3, STOX1, STRADA, STRIP1, STRN4, STS, STUB1, STX16, STX2, STX6, STX7, STX8, STXBP5L, STXBP6, STYXL1, SUB1, SUCLG1, SUCLG2, SUCNR1, SUDS3 (PMID 25979313)
- SUGCT, SUGT1, SULF1, SULF2, SULT1C2, SULT2B1, SUMF1, SUMO3, SUN1, SUN2, SUOX, SUPT7L, SUPV3L1, SURF2, SUSD1, SUSD2, SUSD3, SUSD4, SUSD5, SUSD6, SV2A, SVIL, SVIP, SWSAP1, SYBU, SYCE1L, SYCP2L, SYDE1, SYF2, SYK, SYNC, SYNE4, SYNGR1, SYNGR2, SYNGR3, SYNJ2BP, SYNM, SYNPR, SYNRG, SYPL1, SYS1, SYT1, SYT13, SYT14, SYT17, SYT2, SYT4, SYT6, SYT7, SYTL5, SZRD1, TAB2, TAC1, TAC3, TACC1, TACC2, TACO1, TACSTD2, TADA1, TADA2B, TAF1, TAF15, TAF1A, TAF2, TAF3, TAF5, TAF5L, TAF6L, TAF7, TAF8, TAF9, TAF9B, TAFA2, TAFA4, TAFA5, TAGLN, TAGLN2, TAGLN3, TAL1, TALDO1, TANC1, TANGO6, TAOK3, TAP1, TAP2, TAPBP, TARBP1, TARBP2, TARS1, TASOR, TAX1BP3, TBC1D1, TBC1D12, TBC1D23, TBC1D30, TBC1D31, TBC1D4, TBC1D5, TBC1D7, TBC1D8, TBC1D8B, TBC1D9, TBC1D9B, TBCC, TBCD, TBL1XR1, TBL2, TBP, TBPL1, TBX15, TBXA2R, TBXT, TCAIM, TCEAL2, TCEAL4, TCEAL7, TCEAL8, TCERG1, TCERG1L, TCF19, TCF21, TCF24, TCF7, TCF7L1, TCF7L2, TCFL5, TCHP, TCIRG1, TCL1B, TCP1, TCTA, TCTN1, TCTN3, TDP1, TDP2, TDRD3, TDRD5, TDRD7, TEAD2, TEAD3, TECPR2, TECRL, TEF, TELO2, TEN1, TENM1, TENM2, TENM3, TENM4, TENT4B (PMID 25979313)
- TENT5A, TEPSIN, TERF1, TERF2IP, TES, TESC, TESMIN, TET1, TET2, TET3, TEX10, TEX15, TEX19, TEX2, TEX261, TEX30, TF, TFAM, TFAP2A, TFAP2C, TFB2M, TFCP2, TFCP2L1, TFDP2, TFEB, TFF1, TFG, TFIP11, TGDS, TGFB1I1, TGFBR3, TGFBRAP1, TGIF2, TGM2, TH, THAP1, THAP10, THAP2, THAP9, THAP9-AS1, THBS1, THBS2, THBS3, THBS4, THEM4, THEM6, THEMIS2, THG1L, THNSL2, THOC5, THPO, THRB, THSD4, THSD7A, THSD7B, THUMPD3, THUMPD3-AS1, TIA1, TIAL1, TIAM1, TIAM2, TIFA, TIGAR, TIGD1, TIGD2, TIGD7, TIMELESS, TIMM10, TIMM17A, TIMM44, TIMMDC1, TIMP1, TIMP2, TIMP3, TIMP4, TINF2, TIPIN, TJAP1, TJP1, TJP2, TK2, TKT, TKTL1, TLCD1, TLCD2, TLCD3A, TLCD3B, TLE5, TLK1, TLK2, TLNRD1, TLX2, TM4SF1, TM4SF18, TM7SF2, TM9SF1, TM9SF4, TMCC1, TMCC3, TMCO1, TMCO6, TMED1, TMED10, TMEFF1, TMEM100, TMEM101, TMEM106B, TMEM106C, TMEM108, TMEM109, TMEM119, TMEM120A, TMEM126A, TMEM128, TMEM130, TMEM132B, TMEM132C, TMEM134, TMEM135, TMEM139, TMEM141, TMEM144, TMEM145, TMEM14A, TMEM14C, TMEM150A, TMEM158, TMEM160, TMEM161A, TMEM161B-DT, TMEM163, TMEM169, TMEM17, TMEM170A, TMEM170B, TMEM171, TMEM178A, TMEM179B, TMEM18, TMEM182, TMEM185A, TMEM185B, TMEM198B, TMEM200B, TMEM205, TMEM216, TMEM219, TMEM220, TMEM231, TMEM243 (PMID 25979313)
- TMEM245, TMEM254, TMEM255A, TMEM267, TMEM268, CDC50A, TMEM31, TMEM35A, TMEM35B, TMEM38B, TMEM39A, TMEM39B, TMEM41B, TMEM42, TMEM44, TMEM45A, TMEM51, TMEM54, TMEM59, TMEM63C, TMEM64, TMEM65, TMEM68, TMEM69, TMEM70, TMEM74, TMEM74B, TMEM87A, TMEM87B, TMEM88, TMEM94, TMEM97, TMEM98, TMOD1, TMOD2, TMPO, TMPO-AS1, TMPRSS11E, TMPRSS2, TMSB15A, TMTC1, TMTC3, TMTC4, TMX1, TMX2, TMX4, TNF, TNFAIP3, TNFAIP8, TIPE1, TNFRSF10D, TNFRSF11B, TNFRSF19, TNFRSF1A, TNFRSF1B, TNFRSF21, TNFRSF25, TNFRSF8, TNFSF11, TNFSF4, TNFSF8, TNFSF9, TNIK, TNIP1, TNIP2, TNKS, TNMD, TNNC2, TNNI1, TNNI3, TNNI3K, TNNT1, TNNT2, TNP1, TNRC6A, TOB1, TOE1, TOGARAM1, TOMM20, TOMM34, TOMM40L, TOMM5, TOMM6, TONSL, TOP1MT, TOP2B, TOR1A, TOR1AIP1, TOR1B, TOR2A, TOR4A, TOX2, TOX3, TP53, TP53BP2, TP53I3, TP53INP1, TP53TG1, TPBG, TPCN2, TPD52, TPD52L1, TPGS2, TPI1, TPM1, TPMT, TPP1, TPPP, TPRKB, TPT1-AS1, TPX2, TRA2A, TRABD2A, TRADD, TRAF3IP2-AS1, TRAF4, TRAK1, TRAM1L1, TRAM2, TRANK1, TRAP1, TRAPPC1, TRAPPC11, TRAPPC2L, TRAPPC4, TRAPPC5, TRAPPC6A, TRAPPC6B, TRAPPC9, TRBC2, TRDMT1, TREX1, TRHDE, TRHDE-AS1, TRIB1, TRIB2, TRIB3, TRIL, TRIM13, TRIM2, TRIM22, TRIM23, TRIM24, TRIM25, TRIM27, TRIM33, TRIM38, TRIM39, TRIM45, TRIM5 (PMID 25979313)
- TRIM52-AS1, TRIM55, TRIM56, TRIM6, TRIM62, TRIM65, TRIM7, TRIM8, TRIM9, TRIOBP, TRIP12, TRIP13, TRIP4, TRIP6, TRIQK, TRMT1, TRMT10A, TRMT10C, TRMT11, TRMT2B, TRMT61A, TRMT61B, TRNAU1AP, TRO, TRPC1, TRPC3, TRPC4, TRPM4, TRPS1, TRPT1, TSC22D2, TSC22D3, TSEN15, TSEN2, TSEN54, TSHZ1, TSHZ2, TSKU, TSLP, TSPAN11, TSPAN12, TSPAN13, TSPAN14, TSPAN15, TSPAN17, TSPAN18, TSPAN2, TSPAN3, TSPAN33, TSPAN4, TSPAN5, TSPAN6, TSPAN7, TSPO, TSPOAP1-AS1, TSPYL5, TSR1, TST, TSTD1, TSTD2, TTC13, TTC19, TTC23, TTC29, TTC32, TTC38, TTC39A, TTC5, TTC7B, TTC8, TTC9C, TTF1, TTF2, TTLL11, TTLL12, TTLL6, TTLL7, TTYH2, TTYH3, TUB, TUBB2A, TUBB2B, TUBB3, TUBB4A, TUBB4B, TUBB6, TUBD1, TUBG1, TUBG2, TUBGCP4, TUFM, TUSC2, TXLNA, TXN2, TXNDC12, TXNDC15, TXNDC16, TXNDC5, TXNDC9, TXNIP, TXNL4A, TXNL4B, TXNRD1, TXNRD2, TXNRD3, TYRO3, TYSND1, TYW3, U2AF1L4, U2AF2, U2SURP, UAP1L1, UBA7, UBALD2, UBAP1, UBAP2L, UBASH3B, UBD, UBE2A, UBE2B, UBE2D1, UBE2D2, UBE2E1, UBE2E2, UBE2G1, UBE2G2, UBE2J1, UBE2K, UBE2L6, UBE2N, UBE2NL, UBE2Q2, UBE2QL1, UBE2R2, UBE2T, UBE2W, UBE3A, UBE3D, UBE4A, UBFD1, UBL3, UBLCP1, UBN2, UBQLN2, UBR5, UBR7, UBTD2, UBTF, UBXN4, UBXN6 (PMID 25979313)
- UBXN8, UCHL1, UCHL3, UCHL5, UCK2, UCKL1, UCP1, UCP2, UFC1, UFD1, UFL1, UFSP2, UGDH, UGGT1, UGP2, UGT3A1, UGT8, ULK1, ULK2, ULK3, UMAD1, UMPS, UNC119B, UNC13B, UNC50, UNC5A, UNC5B, UNC79, UNC80, UNG, UNKL, UPF1, UPF3A, UPF3B, UPRT, UQCC1, UQCR10, UQCR11, UQCRB, UQCRC1, UQCRQ, URGCP, URI1, UROS, USB1, USE1, USH1C, USP11, USP12, USP13, USP14, USP15, USP16, USP21, USP22, USP24, USP25, USP27X, USP35, USP36, USP4, USP40, USP42, USP44, USP46, USP47, USP51, USP53, USP7, USP8, USPL1, UTF1, UTP11, UTP14A, UTP15, UTP20, UTP25, UTP4, UTRN, UXS1, UXT, VAMP3, VAMP4, VANGL1, VANGL2, VARS1, VARS2, VASH2, VASP, VAT1, VAT1L, VBP1, VCAM1, VCAN, VCF1, VCF2, VCP, VDAC3, VDR, VEGFA, VEGFD, VENTX, VEZT, VGLL3, VGLL4, VIL1, VIPR2, VKORC1, VMA22, VMP1, VPS13C, VPS16, VPS26A, VPS29, VPS33B, VPS35, VPS35L, VPS36, VPS37B, VPS37C, VPS37D, VPS41, VPS52, VPS53, VPS72, VPS8, VRK1, VRK2, VRK3, VRTN, VSIG10, VSIG10L, VSTM2L, VTN, VWA8, VWCE, WAC, WAPL, WARS1, WARS2, WASF1, WASF2, WASHC3, WASL, WBP4, WDFY1, WDFY3, WDHD1, WDPCP, WDR1 (PMID 25979313)
- WDR12, WDR17, WDR25, WDR35, WDR4, WDR45, WDR46, WDR47, WDR5, WDR54, WDR6, WDR72, WDR73, WDR74, WDR77, WDR82, WDR86, WDSUB1, WDTC1, WEE1, WFDC2, WFIKKN1, WFS1, WHR1, WHRN, WIF1, WIPF1, WIPI1, WIPI2, WLS, WNK3, WNT2B, WNT3, WNT4, WNT5B, WRAP53, WRAP73, WRN, WRNIP1, WSB2, WSCD1, WSCD2, WTAP, WWC1, WWC3, WWOX, WWTR1, XBP1, XIAP, XIST, XKR6, XPC, XPNPEP1, XPO5, XPO7, XPR1, XRCC4, XRN1, YAP1, YARS2, YBEY, YIPF5, YIPF6, YJU2, YKT6, YME1L1, YPEL1, YPEL2, YPEL3, YPEL5, YRDC, YWHAB, YWHAH, YY1, YY1AP1, ZBED3, ZBED4, ZBED5, ZBTB1, ZBTB14, ZBTB2, ZBTB20, ZBTB22, ZBTB24, ZBTB25, ZBTB3, ZBTB33, ZBTB39, ZBTB4, ZBTB41, ZBTB44, ZBTB5, ZBTB7C, ZBTB8A, TSLIG1, ZBTB9, ZC3H12C, ZC3H14, ZC3H6, ZC3H7A, ZC3H7B, ZC3HAV1, ZC4H2, ZCCHC12, ZCCHC17, ZCCHC18, ZCCHC2, ZCCHC3, ZCCHC7, ZCCHC8, ZCCHC9, ZCRB1, ZCWPW1, ZDBF2, ZDHHC14, ZDHHC15, ZDHHC16, ZDHHC19, ZDHHC24, ZDHHC4, ZDHHC5, ZDHHC6, ZDHHC8BP, ZEB1, ZFAND1, ZFAND2A, ZFAND2B, ZFAND5, ZFAS1, ZFHX3, ZFP1, ZFP14, ZFP30, ZFP36, ZFP36L2, ZFP37, ZFP42, ZFP62, ZFP64, ZFP69B, ZFP82, ZFP91, ZFTA, ZFX, ZHX2, ZHX3, ZIC1, ZIC3, ZIC4, ZKSCAN3 (PMID 25979313)
- ZMAT3, ZMAT4, ZMIZ2, ZMPSTE24, ZMYM2, ZMYM3, ZMYM4, ZMYND11, ZMYND8, ZNF106, ZNF107, ZNF112, ZNF114, ZNF12, ZBTB35, ZNF133, ZNF135, ZNF136, ZNF137P, ZNF140, ZNF142, ZNF146, ZNF148, ZNF16, ZNF165, ZNF174, ZNF177, ZNF182, ZNF184, ZNF185, ZNF189, ZNF19, ZNF200, ZNF202, ZNF204P, ZNF207, ZNF215, ZNF219, ZNF22, ZNF230, ZNF232, ZNF233, ZNF235, ZNF239, ZNF24, ZNF252P, ZNF253, ZNF254, ZNF260, ZNF268, ZNF271P, ZNF274, ZNF277, ZNF280A, ZNF282, ZNF292, ZNF318, ZNF319, ZNF326, ZNF329, NOAZFP, ZNF33A, ZNF341, ZNF345, ZNF362, ZNF365, ZNF37A, ZNF382, ZNF384, ZNF385A, ZNF385B, ZNF385C, ZNF385D, ZNF395, ZNF396, ZNF407, ZNF418, ZNF428, ZNF43, ZNF430, ZNF436, ZNF436-AS1, ZNF44, ZNF45, ZNF451, ZNF462, ZNF467, ZNF470, ZNF503-AS1, ZNF503-AS2, ZNF506, ZNF510, ZNF512, ZNF512B, ZNF518B, ZNF521, ZNF548, ZNF561, ZNF564, ZNF565, ZNF566, ZNF57, ZNF573, ZNF576, ZNF579, ZNF580, ZNF581, ZNF584, ZNF592, ZNF594, ZNF605, ZNF606, ZNF610, ZNF614, ZNF618, ZNF621, ZNF624, ZNF626, ZNF627, ZNF639, ZNF644, ZNF649, ZNF652, ZNF655, ZNF689, ZNF697, ZNF7, ZNF704, ZNF706, ZNF708, ZNF709, ZNF711, ZNF713, ZNF721, ZNF738, ZNF74, ZNF740, ZNF746, ZNF750, ZNF75A, ZNF764, ZNF776, ZNF780B, ZNF781, ZNF784, ZNF785, ZNF786, ZNF788P, ZNF804A, ZNF805 (PMID 25979313)
- ZNF827, ZNF830, ZNF84, ZNF846, ZNF85, ZNF875, ZNF879, ZNF880, ZNF93, ZNHIT1, ZNHIT2, ZNHIT3, ZNHIT6, ZNRD2, ZNRF1, ZNRF3, ZPR1, ZRANB1, ZRANB3, ZSCAN10, ZSCAN2, ZSCAN21, ZSCAN25, ZSCAN26, ZSCAN29, ZSCAN31, ZSCAN9, ZSWIM3, ZSWIM6, ZSWIM7, ZSWIM8, ZUP1, ZW10, ZWINT, ZXDB, ZYG11A, ZYG11B, ZYX, ZZZ3 (PMID 25979313)
- ALG13, ANAPC1, AP1S2, ARAP2, ATG5, BRWD3, CACNA1G, CAPS2, CD47, CDC23, CDK6, CTNNB1, DCAF8, DIDO1, DST, EMSY, ENSA, FARP1, FBXW2, FGFR1OP2, GNAS, GOSR2, GPR107, HNRNPD, HNRNPDL, IKBIP, ITGB5, KLF12, LARP1B, LTAP1, MAP4, MAP6, MBD2, MID1, MKLN1, MLLT10, MPHOSPH8, N4BP2L2, PABIR2, PAPOLA, PCNX1, PDCD2, PHC3, PPP4R3B, RAB18, RAB8B, RALGAPA2, RANBP2, RAP1GDS1, RC3H2, RIMKLB, RPL15, RPRD1A, SELENOI, SFPQ, SGPL1, SLC35G1, SLC6A15, SMAD2, SMIM7, SSR1, ST7L, STT3B, SYNCRIP, TIMM8B, TMEFF2, TXNL1, UNC5C, VPS13A, VTI1A, WDR26, ZBTB10, ZDHHC21, ZNF83 (PMID 23179753)
- DRD5, HFE, KCNE2, MPO, MYH6, SERPINA1, SLC6A4, TPH2 (PMID 34742744)
- DDR1, PTBP2, RELN, SIX3, SOX11, WNT1 (PMID 24849673)
- SORBS2, TM9SF3, TNPO1 (PMID 26272509)
- HDAC9, UGT1A1 (PMID 29501571)
- STAU2, UGGT2 (PMID 24383497)
- BBOX1 (PMID 30008028)
- MIR92B (PMID 39423997)

The compound results in decreased expression of mRNA:
- AASDH, ABCA1, ABCA5, ABCB7, ABCD4, ABCE1, ABHD14A, ABHD17B, ABI2, ABRAXAS1, ABRAXAS2, ACACA, ACBD5, ACRBP, ACSM3, ACTC1, ACTG2, ACTN3, ACTR3, ACVR2A, ACVR2B, ACYP1, ACYP2, ADA, ADA2, ADAM17, ADAMTS1, ADAMTS5, ADAMTS9, ADAMTS9-AS2, ADAT2, ADCY1, ADCY6, ADD2, ADGRL3, ADI1, ADM, ADNP2, ADORA1, ADPRM, ADSS2, AFDN-DT, AFG3L1P, AFP, AGBL1, AGBL2, AGBL3, AGO2, AGO4, AGPAT4, AGPAT5, AGPS, AHCTF1, AHCY, AHI1, AHSA2P, AIFM3, AIMP1, AIP, AK4, AK5, AKAP10, AKAP7, AKAP8L, AKAP9, AKR1D1, AKT2, AKT3, ALDH2, ALDH7A1, ALDOA, ALDOC, ALG10B, ALG9, ALKAL2, ALKBH7, ALPK3, AMD1, AMDHD1, AMER2, AMIGO1, AMMECR1, AMZ2, AMZ2P1, ANAPC10, ANAPC16, ANK2, ANK3, ANKRA2, ANKRD10, ANKRD12, ANKRD28, ANKRD35, ANKRD36, ANKRD37, ANKRD50, ANKRD6, ANLN, ANO2, ANOS1, ANP32B, ANTXR2, AOAH, AP3S2, AP5M1, APBA2, APEX1, APIP, APOA1, APOA2, APOB, APOC1, APOC3, APOOL, APPL2, AQR, AR, ARAP3, ARB2A, ARF6, ARFGAP3, ARGLU1, ARHGAP12, ARHGAP15, ARHGAP19, ARHGAP24, ARHGAP36, ARHGAP42, ARHGAP5, ARHGEF10, ARHGEF2, ARHGEF4, ARHGEF40, ARHGEF9, ARID2, ARID4A, ARID4B, ARIH1, ARK2C, ARL14EP, ARL2BP, ARL5A, ARL5B, ARL6IP6, ARMC8, ARMCX1, ARMCX4, ARMCX6, ARNT, ARNT2 (PMID 23179753)
- ARRDC3, ARSG, ARX, AS3MT, ASAH2B, ASB1, ASB3, ASCL1, ASGR1, ASH1L, ASNS, ASPM, ASTN1, ASXL3, ATAD1, ATAD2B, ATAD5, ATAT1, ATF2, ATF6, ATF7IP, ATG14, ATL3, ATM, ATOH7, ATOSB, ATP1A2, ATP5MC2, ATP6V0A2, ATP9A, ATRAID, ATRX, ATXN3, ATXN7, ATXN7L1, ATXN7L3B, AURKB, AVEN, AVL9, AZI2, B3GALNT1, B3GNT5, B4GALT2, BACC1, BACH1, BAG4, BARD1, BAZ2B, BBIP1, BBS2, BBS4, BBX, BCAP29, BCAT1, BCHE, BCL2, BCL2L11, BCL7A, BCO1, BDH2, BEND5, BEST4, BICRAL, BID, BKGD, BLM, BLTP1, BLTP3A, BLTP3B, BLZF1, BMP2, BMPR1A, BNIP3L, BOC, BOD1, BOD1L1, BOLA3-DT, BORA, BPTF, BRAF, BRCA2, BRD1, BRD10, BRD8, BRWD1, BSDC1, BSG, BTAF1, BTBD17, BTBD3, BTBD8, BTD, BTF3L4, BTG1, BTN2A1, BTN3A2, BTN3A3, BUB1, BUB1B, BUB3, BUD13, C10orf88, C12orf57, C12orf76, C14orf132, C14orf39, C14orf93, C16orf46, HDIP1, C17orf100, C17orf75, C18orf54, C19orf12, C1orf116, C1orf21, C1orf53, C1orf54, C1QTNF4, C1QTNF7, C1RL, C1S, C21orf91, C22orf39, C2CD2, C2CD5, C2orf15, TSLIG2, C2orf68, DEMA1, C2orf76, MISO1, C3orf38, C5orf22, C5orf24, C5orf34, C6orf136, C6orf141, C8orf33, C8orf58, C9orf72, CA11, CA14, CAB39L, CACNA2D1, CACNA2D4, CADM4, CADPS, CADPS2, CALHM6, CALML4 (PMID 23179753)
- CAMK2N1, CAMLG, CAMSAP1, CAND1, CAND2, CAP2, CAPN6, CAPN7, CAPN9, CAPRIN1, CAPRIN2, CARD8, CARF, CARHSP1, CASC3, CASD1, CATSPERG, CAVIN3, CBLB, CBLL1, CBLN2, CBX3, CBX5, CC2D2A, CCAR1, CCAR2, CCDC102A, CCDC102B, CCDC112, CCDC117, CCDC121, CCDC127, CCDC136, CCDC138, CCDC14, CCDC177, CCDC22, CCDC25, CCDC28A, CCDC43, CCDC50, CCDC59, CCDC71L, CCDC77, CCDC88A, CCDC91, CCKBR, CCNA2, CCNB1IP1, CCNB2, CCND2, CCNG1, CCNG2, CCNI, CCNJ, CCNL1, CCNT1, CCNT2, CCT4, CD200, CD46, CD55, CDC14A, CDC25C, CDC27, CDC37L1, CDC42, CDC42BPA, CDC42SE2, CDC5L, CDC7, CDCA2, CDCA7, CDH10, CDH11, CDH12, CDH19, CDH2, CDH8, CDK12, CDK13, CDK16, CDK19, CDK3, CDK5RAP2, CDK8, CDKL3, CDKN1B, CDKN1C, CDKN2AIP, XTBD1, CDO1, CDRT4, CEBPZ, CELSR2, CEMIP2, CENPC, CENPE, CENPH, CENPQ, CEP104, CEP120, CEP128, CEP152, CEP170, CEP192, CEP20, CEP290, CEP295, CEP350, CEP43, CEP44, CEP57, CEP68, CEP70, CEP76, CEP83, CEP85L, CEP97, CEPT1, CERK, CERS2, CERS4, CERT1, CFAP91, CFAP96, CFAP97, CFLAR, CGGBP1, CHD1, CHD3, CHD6, CHD9, CHI3L1, CHIC1, CHIT1, CHKB, CHODL, CIART, CIMIP2B, CIP2A, CIRBP, CIRSR, CIT, CKAP2, CKAP5, CLASP1, CLASP2, CLDND2, CLEC18A (PMID 23179753)
- CLHC1, CLIC5, CLIP1, CLK4, CLOCK, CLP1, CLPX, CLTRN, CMAS, CMBL, CMPK2, CMTR2, CNBP, CNKSR2, CNOT1, CNOT4, CNOT6, CNOT6L, CNOT7, CNPY1, CNR1, CNTN2, CNTN3, CNTN6, CNTNAP3, CNTRL, COA1, COG5, COG7, COIL, COL13A1, COL4A6, COL8A1, COL9A1, COLGALT2, COMMD10, COPB1, COPG2, COQ2, COQ5, COX18, COX19, CPAP, CPED1, CPLANE1, CPSF2, CPSF6, CRBN, CREB1, CREB3L4, CREBL2, CREBRF, CREBZF, CRELD1, CRH, CRIPT, CRLF3, CROCCP2, CRYBA1, CRYBA4, CRYBG3, CRYZL1, CSDE1, CSNK1A1, CSNK1G3, CSNK2A1, CSRNP3, CSRP2, CSTF2T, CTBP1, CTDSP2, CTDSPL2, CTH, CTNNBIP1, CTNND1, CTNND2, CTPS2, CTSK, CTSO, CUL1, CUL3, CUL4A, CUL4B, CUL5, CUX2, CWC22, CWC27, CWF19L2, CXCL12, CXCL14, CXCL5, CXCR4, CXorf38, CXXC4, CYB5D1, CYBRD1, CYP1B1, CYP26A1, CYP27C1, CYP4V2, CYP51A1, CYYR1, CZIB, DACH1, DARS1, DBF4, DBT, DCAF12L2, DCAF16, DCAF7, DCBLD2, DCC, DCK, DCP1A, DCP1B, DCP2, DCTD, DCTN4, DCTN6, DCUN1D1, DCUN1D4, DDAH2, DDB2, DDHD2, DDIT4, DDIT4L, DDR1, DDX17, DDX20, DDX25, DDX3X, DDX5, DDX50, DDX52, DDX59, DDX6, DDX60, DELE1, DENND10, DENND11, DENND1A, DENND1B, DENND2A, DENND5B, DENND6A, DEPDC1, DERL2, DGUOK, DHCR24, DHCR7 (PMID 23179753)
- DHPS, DHRSX, DHX30, DHX35, DHX9, DICER1, DICER1-AS1, DIPK1C, DIPK2A, DIS3L, DKK1, DKKL1, DLG1, DLG3, DLG4, DLK1, DLL1, DMAC2, DMD, DMRT3, DMRTA2, DMTF1, DNA2, DNAJB14, DNAJB4, DNAJC18, DNAJC27, DNAJC4, DNALI1, DNASE1L1, DNHD1, DNPH1, DOCK7, DOCK8, DORIP1, DPF2, DPH5, DPM3, DPP4, DPPA2, DPPA4, DPY19L1, DPY19L1P1, DPY19L3, DPY19L4, DPYSL3, DRAM2, DRC8, DRD4, DSTYK, DTL, DTNA, DTWD1, DTX3, DUS4L, DUSP16, DUSP28, DUSP4, DUSP6, DUSP7, DYNC1LI1, DYNC1LI2, DYNC2LI1, DYNLRB1, DYNLT2, DYNLT2B, DYRK1A, DYRK2, E2F3, EBF2, EBP, EBPL, ECH1, ECI1, ECPAS, ECRG4, EDNRA, EDRF1, EED, EEF1A1, EEF1B2, EEF1D, EFEMP2, EFHB, EFNA2, EFNA5, EFR3B, EGF, EGLN1, EGLN3, EHBP1, EHMT1, EID2B, EIF1, EIF1AX, EIF1B, EIF2A, EIF2AK2, EIF2D, EIF3E, EIF4A1, EIF4A2, EIF4B, EIF4E2, EIF4E3, EIF4ENIF1, ELAPOR2, ELAVL2, ELAVL4, ELK4, ELOVL6, ELP2, ELP3, ELP4, ELP5, EMP3, EMX2, EMX2OS, ENAH, ENO2, ENOSF1, ENTPD1, ENTPD4, ENTR1, ENY2, EOMES, EPB41, EPB41L4A-AS1, EPB41L5, EPC1, EPC2, EPHA3, EPHA4, EPHA7, EPHB2, EPHX2, EPM2A, EPM2AIP1, EPRS1, ERAP1, ERBB2, ERCC6L2, ERCC8, ERG, ERGIC2, ERMAP, ESF1, ESRG, ETV1, ETV5 (PMID 23179753)
- EXD3, EXO5, EXOC5, EXOC7, EXOSC10, EXOSC7, EXT1, EZH1, F2RL2, FABP1, FABP7, FADS1, FADS2, FAHD2A, FAM117B, FAM124A, FAM131B, FAM13A, FAM13A-AS1, FAM149B1, FAM162A, FAM168A, FAM169A, FAM181B, ZBED8L, ZBED11, ZBED8, FAM20B, FAM20C, FAM216A, FAM217B, FAM219B, FAM221A, FAM226B, FAM3C, FAM53B, FAM53C, FAM76B, FAM81B, TSLIG3B, FANCB, FANCM, FAR2, FASN, FASTKD2, FAXDC2, FBLN1, FBN1, FBN2, FBN3, FBXL14, FBXL20, FBXL3, FBXL5, FBXO11, FBXO16, FBXO21, FBXO28, FBXO30, FBXO38, FBXO5, FBXO7, FBXO9, FBXW4, FCF1, FCHO2, FCHSD2, FDFT1, FDPS, FEM1C, FERMT2, FEZ1, FEZF2, FGA, FGB, FGD4, FGF13, FGF2, FGF8, FGF9, FGFBP3, FGFR1, FGFR3, FGG, FHIP2A, FHOD3, FIBIN, FIP1L1, FIRRM, FJX1, FLI1, FLOT2, FLRT2, FMC1, FNBP1L, FNBP4, FNDC11, FNDC3A, FNDC5, FNIP1, FOLR1, FOXA2, FOXD3, FOXG1, FOXH1, FOXJ3, FOXK1, FOXN2, FOXN3, FRMD5, FRYL, FSD1L, FST, FUBP1, FUNDC2, FUS, FUT9, FXR1, FZD2, FZD3, FZD5, FZD8, G2E3, G3BP1, GAB1, GABPA, GAD2, GALC, GALNT17, GALNT7, GANAB, GAREM1, GARIN1B, GART, GAS1, GAS2, GAS5, GATAD1, GATAD2B, GBE1, GBX2, GCAT, GCC2, GCNT1, GDAP2, GDI2, GDPD1, GEMIN8, GFPT1, GGA2 (PMID 23179753)
- GGNBP2, GGPS1, GID4, GIT2, GJA4, GJC1, GK5, GKAP1, GLCCI1, GLI2, GLIS3, GLMN, GLMP, GLT8D2, GLUD2, GMEB1, GMPS, GNA13, GNAI3, GNAQ, GNB1, GNB4, GNE, GNL3LP1, GNRH1, GOLGA1, GOLGA5, GOLPH3L, GOLT1B, GON4L, GPALPP1, GPAM, GPATCH2, GPATCH2L, GPBP1, GPBP1L1, GPC2, GPC3, GPC6, GPD2, GPM6A, GPN1, GPR173, GPR22, GPR27, GPR83, GPRASP2, GPRASP3, GPRC5C, GPSM1, GPX7, GPX8, GRAMD1C, GRB10, GREB1L, GRHL3, GRIP1, GRK3, GRP, GRPEL2, GSAP, GSDMB, GSPT2, GSTA1, GSTA4, GSTO1, GSTT1, GSTZ1, GTF2H5, GTF2I, GTF2IRD1, GTF2IRD2, GTF3A, GTF3C3, GTPBP4, GUSBP14, GUSBP2, GUSBP4, GYG1, GZF1, H1-10, H1-4, H2AC25, H2AC6, H2BC12, H2BC12L, H2BC21, H2BW4P, H3-3A, H3C6, HACL1, HARS2, HAS2, HAUS2, HAUS3, HAUS4, HAUS6, HBP1, HCG11, HDAC5, HDAC6, HDC, HDGFL3, HDHD2, HDLBP, HDX, HEATR1, HEATR5B, HEATR6, HECTD1, HECTD2, HECW2, HELLS, HELQ, HEMK2, HENMT1, HEPH, HERPUD2, HES1, HES5, HEY1, HEY2, HIF3A, HILPDA, HINFP, HIPK1, HIVEP1, HJURP, HK2, HLTF, HMBOX1, HMGA2, HMGB2, HMGB3, HMGCL, HMGCLL1, HMGCS1, HMGXB4, HMMR, HNRNPA0, HNRNPA1, HNRNPA2B1, HNRNPA3, HNRNPC, HNRNPDL, HNRNPF, HNRNPH3, HNRNPL, HNRNPLL, HNRNPR (PMID 23179753)
- HNRNPU, HNRNPUL2, HOMEZ, HPS4, HS3ST1, HS3ST3A1, HS3ST3B1, HSBP1, HSF2, HSP90AA1, HSPA13, HSPBAP1, HTATSF1, HTR2C, HTRA1, HTRA3, HYI, IAH1, IAPP, ICE2, ID4, IDI1, IDNK, IER5L, IFITM1, IFITM2, IFITM3, IFNGR1, IFNGR2, IFT74, IGBP1, IGDCC3, IGDCC4, IGF1, IGF2BP3, IGIP, IKZF2, IKZF4, IKZF5, IL17D, IL17RD, IL1RAPL1, ILF3, IMPA1, IMPDH2, INAVA, ING3, ING4, ING5, INO80C, INO80D, INPPL1, INSIG1, INSM1, INTS2, INTS6, INTS7, INTS8, INTU, IP6K2, IPO5, IPO7, KLHL27, IQCB1, IREB2, IRF2, IRF2BPL, IRF7, IRX1, IRX2, IRX3, IST1, ITGB8, ITPKB, ITPRIPL2, JAKMIP2, JAM2, JARID2, JMJD1C, JPX, KANSL1, KANSL1-AS1, KANSL1L, KANSL2, KANSL3, KAT2B, KAT6A, KAT6B, KAT8, KATNAL1, KATNBL1, KBTBD11, KBTBD4, KBTBD6, KBTBD7, KCMF1, KCNA1, KCNB1, KCND2, KCNG3, KCNIP4, KCNJ13, KCNJ2, KCNK10, KCNT2, KCTD11, KCTD7, KDELR3, KDM2B, KDM3A, KDM5A, KDM5B, KDM5C, KDM7A, KDR, KHDC4, KHDRBS2, KIAA0232, KIAA1191, KIAA1549, KIAA1549L, KIAA1958, KIF13A, KIF15, KIF20A, KIF23, KIF26A, KIF2A, KIF2C, KIF5B, KIRREL1, KIZ, KLF11, KLF3, KLF6, KLF7, KLHDC2, KLHDC8A, KLHL1, KLHL12, KLHL14, KLHL15, KLHL20, KLHL22, KLHL23, KLHL24, KLHL28, KLHL3, KLHL41, KLHL7 (PMID 23179753)
- KMT2A, KMT2E, KMT5B, KNL1, KNOP1, KNTC1, KPNA1, KPNA4, KPNA5, KRABD5, KRCC1, KRR1, KXD1, KYNU, L3MBTL3, LAGE3, LAMB2P1, LANCL2, LARP7, LARS1, LATS2, LCOR, LCORL, LCTL, LDB2, LDHA, LDLR, LDLRAD3, LEMD1, LEMD3, LEPR, LETMD1, LFNG, LGALS3BP, LGALSL, LGI1, LGR4, LGR5, LHX1, LHX2, LIFR, LIG3, LIM2, LIMCH1, LIMD1, LIN28A, LIN28B, LIN9, LINC00261, LINC00515, LINC00526, LINC01551, LINC01560, LINC02210, LINS1, LIPG, LIPT1, LMAN1, LMNB1, LMO2, LMO3, LNPK, LONRF1, LOX, LPAR1, LPAR2, LPAR6, LPCAT4, LPL, LRCH3, LRFN5, LRIG1, LRIG2, LRIG3, LRP6, LRP8, LRRC17, LRRC27, LRRC34, LRRC37A4P, LRRC3B, LRRC4, LRRC41, LRRC4C, LRRC8B, LSM11, LSM14A, LSM14B, LTN1, LUC7L, LUC7L3, LXN, LYPLA1, LYRM9, MAB21L1, MAB21L2, MACROD2, MACROH2A2, MAF, MAFB, MAGED2, MAK, MALAT1, MAMDC2, MAN2A1, MANEA, MAOB, MAP2K4, MAP2K5, MAP2K6, MAP3K1, MAP3K2, MAP3K8, MAP4K3, MAP4K4, MAP4K5, MAPK10, MAPK6, MAPK8, MAPKAPK5-AS1, MARCHF6, MARCHF7, MARCKS, MARF1, MARVELD1, MASTL, MAT2B, MATN2, MATR3, MBD4, MBD5, MBIP, MBNL1, MBOAT2, MBTD1, MCF2L, MCL1, MCM3AP-AS1, MCM7, MCMBP, MCPH1, MDM4, MDP1, ME3, MECOM, MECP2, MED12, MED13, MED13L, MED14 (PMID 23179753)
- MED17, MED23, MED28, MED30, MED31, MED6, MEF2A, MEG3, MEGF10, MELTF-AS1, MEST, METTL14, METTL16, METTL21A, METTL22, METTL25, METTL25B, METTL3, METTL6, MEX3B, MFAP3L, MFF, MFNG, MGA, MIAT, MIB1, MIB2, MICAL1, MIDN, MIER1, MIER3, MIOS, MIR100HG, MIR17HG, MIR181A2HG, MIR205HG, MIR9-2HG, MIS18BP1, MITF, MKRN1, MLANA, MLH3, MMAA, MMAB, MMD, MMP16, MND1, MOB1B, MORC3, MORF4L1, MORF4L2, MORN4, MOSMO, MOSPD2, MOV10, MPDU1, MPHOSPH9, MPPED2, MPZL2, MRE11, MRPL39, MRPL42, MRPL45, MRPL50, MRPL9, MRPS16, MRPS24, MRPS5, MRS2, MSANTD3, MSH2, MSH6, MSI2, MSL1, MSL2, MSL3, MSMO1, MSRB2, MTA1, MTA3, MTAP, MTBP, MTERF2, MTERF3, MTERF4, MTF2, MTHFD1L, MTLN, MTMR2, MTMR3, MTMR9, MTMR9LP, MTNAP1, MTPAP, MTREX, MTRF1, MTRFR, MTTP, MTX3, MXI1, MXRA5, MYB, MYCL, MYD88, MYEF2, MYF6, MYL4, MYLK, MYNN, MYO1B, MYO3A, MYO3B, MYO9A, MYSM1, MZF1, MZT2A, N4BP2, NAA38, NAALAD2, NACA, NADK2, NAF1, NAIP, NAMPT, NANOG, NAP1L1, NAPRT, NARF, ASPNAT, NAV1, NBAS, NBL1, NBN, NBPF1, NBR1, NBR2, NCALD, NCAPG, NCAPH, NCKAP5, NCOA2, NCOR1, NDE1, NDP, NDST1, NDUFB4, NEK3, NEK6, NELL2, NETO2 (PMID 23179753)
- NEUROD1, NEXMIF, NF1, NFATC4, NFIB, NFKBIA, NFKBIZ, NFX1, NFXL1, NFYB, NFYC, NGLY1, NGRN, NHEJ1, NHLH1, NHLH2, NHLRC2, NHLRC3, NIF3L1, NIN, NINL, NIPBL, NIPSNAP1, NIPSNAP2, NKAIN3, NKAIN4, NKAPD1, NKTR, NLGN1, NLGN3, NLGN4X, NMD3, NME3, NME4, NMNAT1, NNT, NOB1, NOL11, NOL3, NOP53, NOS2, NOTCH1, NOTCH2NLA, NOVA1, NPAS3, NPAT, NPM1, NPR2, NPR3, NPY2R, NQO1, NR1D2, NR2C1, NR2E1, NR2F2, NRARP, NRAS, NRDE2, NREP, NRG1, NRIP3, NRN1, NSDHL, NSMAF, NSMCE4A, NSUN3, NSUN7, NT5DC1, NT5E, NTAQ1, NTNG1, NUDT1, NUDT12, NUDT16L1, NUDT21, NUDT4, NUFIP2, NUMA1, NUP155, NUP205, NUP58, NUP85, NUP88, OARD1, OAZ2, OCIAD1, OCLN, ODAD2, ODF2L, OFD1, OGA, OGFOD1, OGT, OIP5-AS1, OLFML2B, OLIG1, OPA1, OPCML, OPRK1, OR7D2, ORAI3, ORMDL1, OSBP2, OSBPL1A, OTUB1, OTUB2, OTULIN, OTX1, OTX2-AS1, OVOS2P, OXR1, P2RX4, P3H3, P3H4, P4HA1, P4HTM, PAAF1, PABPN1, PACRGL, PAFAH1B1, PAGR1, PAIP1, PAIP2, PAK1, PAK2, PAMR1, PAN2, PAN3, PAN3-AS1, PANK1, PANK3, PAPOLG, PAPSS2, PAQR8, PARD3, PARP11, PARP14, PARP2, PARP8, PARPBP, PAX7, PAXBP1, PBDC1, PBLD, PBRM1, PBX2, PBXIP1, PCBD1, PCBP2, PCDH18 (PMID 23179753)
- PCDH8, PCDHB10, PCDHB15, PCDHB4, PCDHB7, PCF11, PCGF2, PCID2, PCMTD1, PCMTD2, PCNP, PCNX4, PCSK9, PDCD2L, PDCD4, PDCD5, PDCD6, PDCD7, PDE3B, PDE4B, PDE5A, PDE7A, PDE9A, PDHB, PDIK1L, PDK1, PDK3, PDK4, PDLIM5, PDS5A, PDS5B, PDSS2, PELI2, PER2, PER3, PET117, PEX11A, PEX19, PEX2, PEX7, PFDN4, PFDN5, PFKM, PGAP1, PGAP4, PGGT1B, PGK1, PGM3, PGM5, PHACTR2, PHACTR3, PHC1, PHC2, PHF1, PHF10, PHF11, PHF14, PHF19, PHF2, PHF20, PHF20L1, PHF3, PHF5A, PHF6, PHIP, PHLPP2, PHOX2B, PHPT1, PHTF2, PHYHD1, PHYKPL, PIAS1, PIAS3, PIBF1, PIF1, PIGA, PIGC, PIGP, PIGU, PIK3C2A, PIK3CA, PIKFYVE, PIP5K1B, PITPNM3, PJA2, PKDCC, PKN2, PLA2G3, PLAC9, PLAG1, PLAGL2, PLCH1, PLCL2, PLEKHA1, PLEKHA3, PLEKHM3, PLK4, PLLP, PLPP4, PLPP5, PLXNC1, PMAIP1, PMF1, PMPCB, PMS1, PMS2P2, PMS2P5, PNISR, PNMA8A, PNRC1, PNRC2, POFUT2, POGK, POGZ, POLB, POLE4, POLG2, POLI, POLR1H, POLR3GL, POT1, POU2AF3, POU2F1, POU3F1, POU4F1, POU5F1B, POU5F1P3, POU5F1P4, POU6F1, PPA2, PPCS, PPFIBP1, PPIE, PPIG, PPIL3, PPIL4, PPIL6, PPM1A, PPOX, PPP1R12A, PPP1R17, PPP1R3B, PPP1R3E, PPP1R9A, PPP2R2A, PPP2R3A, PPP2R5C, PPP2R5E, PPP3R1, PPP4R2 (PMID 23179753)
- PPP4R3A, PPT1, PPWD1, PRDM16, PRDM5, PRDM6, PRDX2, PRDX6, PREP, PREX2, PRKAB2, PRKACB, PRKAR1A, PRKD3, PRKRA, PRMT1, PRMT2, PROCA1, PROK2, PRORSD1P, PRP4K, PRPF3, PRPF39, PRPF40A, PRPH, PRPSAP1, PRR16, PRRC1, PRRG3, PRRX1, PRSS23, PRTG, PRUNE2, PRXL2A, PSEN1, PSIP1, PSMC6, PSME4, PSTK, PTAR1, PTBP1, PTBP2, PTCH1, PTGER4, PTGFR, PTGIS, PTGR2, PTK2, PTP4A3, PTPDC1, PTPN12, PTPN13, PTPN2, PTPN21, PTPN4, PTPN5, PTPRA, PTPRK, PTPRS, PTPRZ1, PTRHD1, PTX3, PUM1, PUM2, PURB, PURG, PWRN1, PWWP2A, PWWP3A, PYCARD, PYCR2, PYGO1, PYM1, QARS1, QKI, QSER1, QTMAN, R3HDM2, RAB10, RAB11FIP2, RAB11FIP3, RAB28, RAB2B, RAB34, RAB3GAP2, RAB40C, RAB4A, RAB5B, RABEP2, RABGAP1, RABL3, RACK1, RAD1, RAD18, RAD50, RAD54B, RALGPS2, RAPGEF2, RARRES1, RARS2, RASA2, RASA4, RASGRP1, RASSF10, RASSF8, RAVER2, RAX, RB1CC1, RBAK, RBBP4, RBBP6, RBFOX2, RBM12, RBM12B, RBM15, RBM22, RBM24, RBM25, RBM26, RBM27, RBM3, RBM33, RBM39, RBM4, RBM43, RBM48, RBM6, RBM7, RBM8A, RBMX, RBMX2, RBP4, RBPJ, RBX1, RC3H1, RCBTB2, RCHY1, RCN1, RCN2, RCOR2, RDM1, RECK, RERE, RESF1, REST, RETREG3, REV1, REXO6P, RFC4, RFFL (PMID 23179753)
- RFPL3S, RFTN2, RFX3, RFX5, RFX7, RFXAP, RGMA, RGS13, RHNO1, RHOBTB1, RHOJ, RHOU, RICTOR, RIF1, RILPL1, RIOX2, RIPPLY1, RIPPLY3, RIT1, RLF, RLIG1, RLIM, RMC1, RMP24, RMP64, RMST, RND1, RND2, RNF111, RNF130, RNF138, RNF146, RNF169, RNF38, RNF41, RNF44, RNLS, RNPC3, RO60, ROCK1, ROR1, RORA, RORB, RPAIN, RPAP2, RPAP3, RPGRIP1L, RPL10, RPL10L, RPL31, RPL37, RPL37A, RPL7, RPRD2, RPS15A, RPS3A, RPS6KA5, RPUSD4, RRM1, RSBN1, RSF1, RSKR, RSL24D1, RSPO1, RSPO2, RSPO3, RSRC1, RSRC2, RTKN2, RTN1, RTN3, RTN4RL1, RTTN, RUFY1, RUFY2, RUFY3, RUNX1T1, RUSC1-AS1, RWDD2A, RWDD3, RXRB, RYBP, RYR3, S100PBP, S1PR1, SALL1, SALL2, SALL3, SALL4, SAMD13, SAMTOR, SARNP, SASS6, SAT2, SATB1, SBF2, SBNO1, SCAF11, SCAF4, SCAI, SCAPER, SCARA3, SCCPDH, SCD, SCRG1, SCRN2, SCUBE2, SCUBE3, SDHAF4, SDK2, SDSL, SEC22C, SEC24B, SEC31A, SEC62, SECISBP2L, SEH1L, SELENBP1, SEMA3A, SEMA3G, SEMA4C, SEMA5A, SEMA6A, SEMA6D, SENP2, SENP6, SENP7, SEPSECS, SEPTIN10, SERBP1, SERINC5, SERPINA1, SERPINB2, SERPING1, SERPINH1, SERTAD4, SESTD1, SET, SETD5, SETD6, SETDB1, SF3A2, SF3B1, SFRP1, SFRP2, SFSWAP, SFT2D3, SFXN1, SFXN4, SGCB (PMID 23179753)
- SGO2, SH3BGRL, SH3BP2, SH3GLB1, SHANK3, SHISA2, SHISAL1, SHLD1, SHLD2, SHOX2, SIAH1, SINHCAF, SIPA1L1, SIRT1, SIRT5, SIX4, SIX5, SIX6, SKA3, SKIC8, SKP2, SLC11A2, SLC12A7, SLC16A14, SLC16A5, SLC1A6, SLC20A1, SLC25A29, SLC25A36, SLC25A53, SLC27A3, SLC2A1, SLC30A5, SLC35E2B, SLC35F3, SLC38A2, SLC38A9, SLC39A10, SLC39A6, SLC41A3, SLC4A7, SLC5A3, SLC6A16, SLC6A8, SLC71A1, SLC7A6OS, SLC7A8, SLC8A1, SLC9B2, SLF1, SLITRK1, SLITRK4, SLU7, SMAD1, SMAD4, SMAD5, SMAD9, SMARCA1, SMARCA5, SMARCD1, SMARCE1, SMC1A, SMC2, SMC5, SMG8, SMIM11, SMIM14, SMIM19, SMIM26, SMO, SMOC1, SMPDL3A, SMU1, SMURF2, SMYD2, SNAI2, SNAPC3, SNAPC5, SNHG12, SNHG15, SNHG3, SNHG32, SNHG4, SNHG5, SNHG6, SNHG7, SNHG8, SNORA28, SNRNP27, SNRNP48, SNRPA, SNRPA1, SNRPB, SNRPE, SNX10, SNX13, SNX25, SNX33, SNX5, SNX6, SNX9, SOCS5, SOCS6, SOCS7, SOD2, SON, SORCS2, SORD, SOS1, SOS2, SOX1, SOX10, SOX11, SOX12, SOX2, SOX21-AS1, SOX2-OT, SOX3, SOX4, SP1, SP3, SP4, SP8, SPAG5, SPAG7, SPAG9, SPARC, SPARCL1, SPAST, SPATA7, SPICE1, SPIN3, SPIN4, SPINDOC, SPINK5, SPON2, SPRED1, SPRY1, SPRY2, SPX, SREBF2, SREK1IP1, SRSF1, SRSF11, SRSF12, SRSF5, SSBP1, SSBP2, SSPN, SST (PMID 23179753)

Compound: Valproic Acid (MeSH D014635)
